Olfr1230: innate immunity interactions
Curated in InnateDB. Organism: Mus musculus.

Complex of 45 interactors (physical association; Oasl1 dna, Irf7 dna, Fgl2 dna, Ccl5 dna, Edil3 dna, Hist1h2bb dna, Il10 dna, Rsad2 dna, Ccrn4l dna, Mx1 dna, Cd72 dna, Ifih1 dna, Cmpk2 dna, Zfp583 dna, Cbr2 dna, Oas3 dna, Mx2 dna, Gpr85 dna, Ifi27l2a dna, Bank1 dna, Olfr1230 dna, Oasl2 dna, Il27 dna, Stard6 dna, Ddx60 dna, Ddhd1 dna, Nusap1 dna, Nt5c3 dna, Rtp4 dna, Mrto4 dna, Cenpw dna, Htr2a dna, Siglec1 dna, Fbxo39 dna, Rad51 dna, Usp18 dna, Cdkn2c dna, Rdh14 dna, Plk1 dna, Ddx58 dna, Gm5129 dna, Dhx58 dna). chromatin immunoprecipitation assay, macrophage, bone marrow, PMID 22982991
Olfr1230 interacts with Irf8 (physical association; Olfr1230 dna). chromatin immunoprecipitation array, macrophage, ascites, PMID 21731497